CPD-17741 (cpd36976) in ModelSEED biochemistry

formula C41H74N6O12PR2S, charge 1; SMILES *[NH2+][C@@H](COP(=O)([O-])OCC(C)(C)[C@@H](O)C(=O)NCCC(=O)NCCSC(=O)[C@@H](NC(=O)[C@H](CCC[NH3+])NC(=O)CCCCCCC/C=C\C/C=C\CCCCC)[C@@H](C)O)C(*)=O

Synonyms: a linoleoyl-L-ornithyl-L-threonyl-ACP; a linoleoyl-L-ornithyl-L-threonyl-[acp]

MetaCyc CPD-17741

Formed in:
- ATP + L-Threonine + CPD-17733 <=> ADP + Phosphate + H+ + CPD-17741 (rxn46132)
Consumed in:
- ATP + trans-4-Hydroxy-L-proline + CPD-17741 <=> ADP + Phosphate + H+ + CPD-17743 (rxn43015)